Glycerate Kinase (Solyc01g111630.2, UniProt K4BMJ2)

Organism: not recorded

Reactions catalysed:
Glyceric acid + Adenosine triphosphate => 3-Phosphoglyceric acid + Adenosine diphosphate + 2 Hydrogen Ion